OptFlux repository model iMF721: Porphyrin and chlorophyll metabolism
Organism: an organism that the file does not name
29 reactions and 24 genes.
The model file names no subsystems; reactions are grouped by the subsystem or pathway that their identifiers have in BiGG, VMH, KEGG or MetaCyc, so a group may be only a fragment of its pathway.

- 2 H+ + Siroheme ⇌ Sirohydrochlorin + Fe2+ in the cytosol. S-Adenosyl-L-methionine:uroporphyrin-III C-methyltransferase (EC 4.99.1.4), encoded by PSHAa0213.
- NAD + Precorrin 2 ⇌ NADH + H+ + Sirohydrochlorin in the cytosol. S-Adenosyl-L-methionine:uroporphyrin-III C-methyltransferase (EC 1.3.1.76), encoded by PSHAa0213.
- O2 + 4 H+ + 4 Fe2+ ⇌ 2 H2O + 4 fe3 in the cytosol. Fe(II):oxygen oxidoreductase (EC 1.16.3.1), encoded by (PSHAa2954) or (PSHAa2456).
- Protoporphyrin + Fe2+ ⇌ Heme + 2 H+ in the cytosol. Protoporphyrin ferro-lyase (EC 4.99.1.1), encoded by PSHAb0112.
- H2O + Heme + Farnesyldiphosphate ⇌ PPi + hemeO in the cytosol. Heme O synthase (EC 2.5.1.-), encoded by (PSHAa2227) or (PSHAa2865).
- Nicotinate ribonucleotide + Dimethylbenzimidazole ⇌ H+ + Niacin + alpha-Ribazole 5'-phosphate in the cytosol. Nicotinate-nucleotide:dimethylbenzimidazole (EC 2.4.2.21), encoded by PSHAa2999.
- H2O + alpha-Ribazole 5'-phosphate → Phosphate + H+ + alpha-Ribazole in the cytosol. alpha-ribazole 5-phosphate phosphatase (EC 3.1.3.73), encoded by PSHAa3000.
- alpha-Ribazole + Adenosylcobinamide-GDP ⇌ GMP + Calomide in the cytosol. Adenosylcobalamin 5'-phosphate synthase (EC 2.7.8.26), encoded by PSHAa2998.
- ATP + Cbl ⇌ Calomide + Triphosphate in the cytosol. cob(I)alamin adenosyltransferase (EC 2.5.1.17), encoded by (PSHAa2563) or (PSHAa2952).
- ATP + Cobinamide ⇌ Triphosphate + Adenosyl cobinamide in the cytosol. ATP:cobinamide Cobeta-adenosyltransferase (EC 2.5.1.17), encoded by (PSHAa2563) or (PSHAa2952).
- ATP + Cob(I)yrinate diamide ⇌ Triphosphate + Adenosyl cobyrinate diamide in the cytosol. ATP:cob(I)yrinic acid-a,c-diamide Cobeta-adenosyltransferase (EC 2.5.1.17), encoded by (PSHAa2563) or (PSHAa2952).
- 4 H2O + 4 ATP + 4 L-Glutamine + Adenosyl cobyrinate diamide ⇌ 4 ADP + 4 Phosphate + 4 L-Glutamate + 4 H+ + Adenosylcobyric acid in the cytosol. adenosylcobyric acid synthase (glutamine-hydrolysing) (EC 6.3.5.10), encoded by PSHAa2564.
- ATP + L-Glutamate + H+ + tRNA-Glu → PPi + AMP + L-Glutamyl-tRNA-Glu in the cytosol. L-Glutamate:tRNA(Glu) ligase (AMP-forming) (EC 6.1.1.24), encoded by PSHAa0635.
- NADPH + H+ + L-Glutamyl-tRNA-Glu ⇌ NADP + L-Glutamate1-semialdehyde + tRNA-Glu in the cytosol. L-glutamate-semialdehyde: NADP+ (EC 1.2.1.70), encoded by PSHAa1057.
- 5-Aminolevulinate ⇌ L-Glutamate1-semialdehyde in the cytosol. (S)-4-Amino-5-oxopentanoate 4,5-aminomutase (EC 5.4.3.8), encoded by PSHAa2255.
- ATP + 1-Aminopropan-2-ol + Adenosylcobyric acid ⇌ ADP + Phosphate + H+ + Adenosyl cobinamide in the cytosol. adenosylcobyric acid:(R)-1-aminopropan-2-ol ligase (ADP-forming) (EC 6.3.1.10), encoded by PSHAa0546.
- ATP + Adenosyl cobinamide → ADP + H+ + Adenosyl cobinamide phosphate in the cytosol. Adenosyl cobinamide kinase (EC 2.7.1.156), encoded by PSHAa2997.
- GTP + Adenosyl cobinamide ⇌ GDP + H+ + Adenosyl cobinamide phosphate in the cytosol. rxn04413 (EC 2.7.1.156), encoded by PSHAa2997.
- GTP + H+ + Adenosyl cobinamide phosphate ⇌ PPi + Adenosylcobinamide-GDP in the cytosol. Adenosyl cobinamide phosphate guanyltransferase (EC 2.7.7.62), encoded by PSHAa2997.
- ATP + (R)-1-Aminopropan-2-yl phosphate + Adenosylcobyric acid ⇌ ADP + Phosphate + 2 H+ + Adenosyl cobinamide phosphate in the cytosol. adenosylcobyric acid:(R)-1-aminopropan-2-yl phosphate ligase (EC 6.3.1.10), encoded by PSHAa0546.
- 2 5-Aminolevulinate ⇌ 2 H2O + H+ + Porphobilinogen in the cytosol. 5-Aminolevulinate hydro-lyase(adding 5-aminolevulinate and (EC 4.2.1.24), encoded by PSHAa2935.
- H2O + 4 Porphobilinogen → 4 NH3 + Hydroxymethylbilane in the cytosol. Porphobilinogen ammonia-lyase (polymerizing) (EC 4.3.1.8), encoded by PSHAa0098.
- Hydroxymethylbilane ⇌ H2O + UroporphyrinogenIII in the cytosol. Hydroxymethylbilane hydro-lyase(cyclizing) (EC 4.2.1.75), encoded by PSHAa0099.
- 4 H+ + UroporphyrinogenIII ⇌ 4 CO2 + CoproporphyrinogenIII in the cytosol. Uroporphyrinogen-III carboxy-lyase (EC 4.1.1.37), encoded by PSHAa2899.
- O2 + 2 H+ + CoproporphyrinogenIII ⇌ 2 H2O + 2 CO2 + ProtoporphyrinogenIX in the cytosol. Coproporphyrinogen:oxygen oxidoreductase(decarboxylating) (EC 1.3.3.3), encoded by PSHAa0029.
- 2 S-Adenosyl-L-methionine + CoproporphyrinogenIII ⇌ 2 CO2 + 2 L-Methionine + ProtoporphyrinogenIX + 2 5'-Deoxyadenosine in the cytosol. coproporphyrinogen-III:S-adenosyl-L-methionine (EC 1.3.99.22), encoded by PSHAa2749.
- 2 S-Adenosyl-L-methionine + UroporphyrinogenIII ⇌ 2 S-Adenosyl-homocysteine + 2 H+ + Precorrin 2 in the cytosol. S-Adenosyl-L-methionine:uroporphyrin-III C-methyltransferase (EC 2.1.1.107), encoded by PSHAa0213.
- 4 H+ + UroporphyrinogenI ⇌ 4 CO2 + CoproporphyrinogenI in the cytosol. Uroporphyrinogen I carboxy-lyase (EC 4.1.1.37), encoded by PSHAa2899.
- 2 H2O + NAD + 2 Vitamin B12r ⇌ NADH + H+ + 2 Aquacobalamin in the cytosol. NADH:cob(III)alamine oxidoreductase (EC 1.16.1.3), encoded by GapFill.

Genes: PSHAa2227, PSHAa2865, PSHAa2997, PSHAa0213, PSHAa3000, PSHAa2954, PSHAa2456, PSHAa2899, PSHAa0098, PSHAa2999, PSHAa1057, PSHAa0635, PSHAb0112, PSHAa2563, PSHAa2952, PSHAa2998, PSHAa2935, PSHAa0099, PSHAa0029, PSHAa2749, PSHAa2255, PSHAa2564, PSHAa0546, GapFill